Pathway figure: T cells in Systemic Lupus Erythematosus
Paper: T cells in Systemic Lupus Erythematosus. Abel Suárez-Fueyo, et al. Curr Opin Immunol. ;43:32-38. PMC5125867, F2
Automatic matches of the figure's words to Homo sapiens gene names (unchecked): ICOS, CD44, TLR2, SYK, MTOR, DNMT1, BCL6, IRF4, STAT3

Caption: The different pathway colors are arbitrarily assigned to facilitate visualization.
